Glutaral
Homo sapiens, Comparative Toxicogenomics Database, MeSH D005976

Glutaral results in increased expression of mRNA:
- CCL4, CXCL8, IL1R2, PMAIP1 (PMID 20713136)
- ATF4, TNF (PMID 28236482)

Glutaral results in increased expression of protein:
- CXCL8, MUC1 (PMID 38360295)
- CD86 (PMID 19665512)

Glutaral affects the expression of mRNA:
- CXCL8, IL6, TNF (PMID 20200221)

Glutaral results in decreased expression of mRNA:
- CASP8, TP53 (PMID 28236482)

Glutaral results in decreased activity of protein:
- G6PD, GSR (PMID 19490936)

Glutaral results in decreased expression of protein:
- MUC1 (PMID 38360295)

Interactions in context:
- Idarubicin promotes the reaction [Glutaral results in decreased activity of GSR protein] (PMID 19490936)

Effects on cell and tissue processes:
- Glutaral inhibits the reaction [[Sulfamethoxazole results in increased antigen processing and presentation of exogenous antigen] which results in increased positive regulation of activated T cell proliferation], in B-Lymphocytes, Cell Line, Transformed (PMID 25531135)
- Glutaral inhibits the reaction [[Sulfamethoxazole results in increased antigen processing and presentation of exogenous antigen] which results in increased secretion of IFNG protein], in B-Lymphocytes, Cell Line, Transformed (PMID 25531135)
- Glutaral results in increased negative regulation of cell population proliferation, in Liver, Cell Line, Tumor (PMID 28236482)
